Data on one enzyme class from the literature (BRENDA) (part 18 of 26)
Reaction: an acylcholine + H2O = choline + a carboxylate

KM (continued):
- 0.1 mM for butyrylthiocholine (incubation of butyrylthiocholine in a concentration range of 0.005-3.0 mM, with 317 pM human butyrylcholinesterase in vitro, Michaelis-Menten kinetics); Homo sapiens [Shenouda 2009]
- 0.112 mM for butyrylthiocholine (pH 7.4, 25°C, recombinant enzyme); Oryza sativa [Corbin 2018]
- 0.112 mM for propionylthiocholine (pH 7.0, 25°C, R286L mutant); Rattus norvegicus [Boeck 2002]
- 0.115 mM for propionylthiocholine (pH 7.4, 37°C); Rattus norvegicus [Yildiz 2004]
- 0.12 mM for 2-Nitrophenyl butyrate (wild-type, pH 7, 25°C); Homo sapiens [Masson 2001]
- 0.12 mM for heroin (recombinant enzyme, pH 7.4, 37°C); Homo sapiens [Kim 2018]
- 0.1237 mM for butyrylthiocholine (pH 8.0, 25°C); Diopatra neapolitana [Mennillo 2017]
- 0.127 mM for (R)-3-benzoyloxy-1-methylquinuclidinium iodide (24°C); Equus caballus [Primozic 2003]
- 0.13 mM for acetylthiocholine; Pseudomonas aeruginosa [Domenech 1991]
- 0.13 mM for acetylthiocholine (pH 7.8); Potamopyrgus antipodarum [Gagnaire 2008]
- 0.13 mM for N-methylindoxyl acetate (pH 7, 25°C, Y332A mutant); Homo sapiens [Masson 2002]
- 0.134 mM for butyrylthiocholine (pH 7.0, 25°C, wild-type); Rattus norvegicus [Boeck 2002]
- 0.14 mM for acetylcholine iodide (fraction 5.3S); Trichinella spiralis [DeVos 1992]
- 0.14 mM for N-methylindoxyl acetate (pH 7, 25°C, wild-type); Homo sapiens [Masson 2002]
- 0.14 mM for o-nitrophenylbutyrate (usual and atypical enzyme); Homo sapiens [Lockridge 1978]
- 0.142 mM for acetylthiocholine iodide (pH 7.4, 25°C); Eisenia andrei [Caselli 2006b]
- 0.148 mM for Acetylcholine (wild type enzyme, pH not specified in the publication, at 25°C); Homo sapiens [Xue 2011]
- 0.15 mM for butyrylthiocholine (pH 7.5, 25°C); Berryteuthis magister [Kovalev 2004]
- 0.16 mM for 2-Nitrophenyl butyrate (K339M mutant, pH 7, 25°C); Homo sapiens [Masson 2001]
- 0.16 mM for butyrylthiocholine (pH 7.4, 25°C, enzyme from muscle); Sparus aurata [Albendin 2017]
- 0.16 mM for butyrylthiocholine (pH 7.5, 37°C); Equus caballus [Terali 2018]
- 0.162 mM for N-methylindoxyl acetate (pH 7, 25°C, D70G/Y332A mutant); Homo sapiens [Masson 2002]
- 0.163 mM for butyrylthiocholine (pH 7.4, 25°C, enzyme from yolk-sac of seabream larvae stage); Sparus aurata [Albendin 2017]
- 0.18 mM for acetylthiocholine (pH 7.5, 25°C); Oncorhynchus keta [Kovalev 2004]
- 0.18 mM for butyrylthiocholine iodide (pH 8, 37°C, heart, soluble form, component I); Rattus norvegicus [Dave 2000]
- 0.18 mM for propionylthiocholine (pH 7.5, 25°C); Berryteuthis magister [Kovalev 2004]
- 0.183 mM for propionylthiocholine iodide (pH 7.4, 25°C); Eisenia andrei [Caselli 2006b]
- 0.189 mM for propionylthiocholine (pH 7.0, 25°C, wild-type); Rattus norvegicus [Boeck 2002]
- 0.19 mM for butyrylthiocholine (pH 7.5, 25°C); Oncorhynchus keta [Kovalev 2004]
- 0.19 mM for propionylthiocholine (in 0.1 M phosphate buffer, pH 7.5, at 30°C); Lumbriculus variegatus [Chuiko 2011]
- 0.19 mM for propionylthiocholine (pH 7.5, 25°C); Oncorhynchus nerka [Kovalev 2004]
- 0.2 mM for butyrylthiocholine (E197G mutant, pH 7, 25°C); Homo sapiens [Masson 2001]
- 0.2 mM for butyrylthiocholine (in 0.1 M phosphate buffer, pH 7.5, at 30°C); Lumbriculus variegatus [Chuiko 2011]
- 0.2 mM for butyrylthiocholine (mBuChE II); Oryctolagus cuniculus [Rush 1980]
- 0.2 mM for butyrylthiocholine (pH 7.5, 25°C); Oncorhynchus gorbuscha [Kovalev 2004]
- 0.23 mM for butyrylthiocholine (recombinant enzyme, pH 8.0, 22°C); Sus scrofa [Saxena 2018]
- 0.24 mM for butyrylthiocholine iodide (pH 8, 37°C, heart, membrane-bound form, component I); Rattus norvegicus [Dave 2000]
- 0.25 mM for acetyl-beta-methylthiocholine (in 0.1 M phosphate buffer, pH 7.5, at 30°C); Lumbriculus variegatus [Chuiko 2011]
- 0.25 mM for acetylthiocholine (pH 7.5, 25°C); Berryteuthis magister [Kovalev 2004]
- 0.25 mM for propionylthiocholine (recombinant enzyme, pH 8.0, 22°C); Sus scrofa [Saxena 2018]
- 0.26 mM for propionylthiocholine; Pseudomonas aeruginosa [Domenech 1991]
- 0.27 mM for acetylthiocholine (in 0.1 M phosphate buffer, pH 7.5, at 30°C); Lumbriculus variegatus [Chuiko 2011]
- 0.27 mM for acetylthiocholine iodide (pH 8, 37°C, erythrocyte, membrane-bound form, component II); Homo sapiens [Dave 2000]
- 0.29 mM for acetoacetylcholine; Equus caballus [Brown 1981]
- 0.29 mM for Butyrylcholine; Equus caballus [Main 1972]
- 0.3081 mM for acetylthiocholine (pH 7.0, 30°C); Homo sapiens [Yang 2017]
- 0.32 mM for propionylthiocholine (pH 7.8); Potamopyrgus antipodarum [Gagnaire 2008]
- 0.33 mM for butyrylthiocholine (immobilized enzyme); Equus caballus [Kovacs 1982]
- 0.37 mM for acetylthiocholine (recombinant enzyme, pH 8.0, 22°C); Sus scrofa [Saxena 2018]
- 0.39 mM for propionylthiocholine (pH 7.5, 25°C); Oncorhynchus kisutch [Kovalev 2004]
- 0.4 mM for butyrylthiocholine (W82A mutant, pH 7, 25°C); Homo sapiens [Masson 2001]
- 0.434 mM for cocaine (wild-type BChE); Homo sapiens [Geyer 2008]
- 0.47 mM for acetylthiocholine (pH 7.5, 25°C); Oncorhynchus nerka [Kovalev 2004]
- 0.5 mM for propionylthiocholine (mBuChE II); Oryctolagus cuniculus [Rush 1980]
- 0.5 mM for valerylthiocholine (mBuCh i); Oryctolagus cuniculus [Rush 1980]
- 0.53 mM for acetylthiocholine; Equus caballus [Main 1972]
- 0.53 mM for butyrylthiocholine iodide (pH 8, 37°C, erythrocyte, membrane-bound form, component II); Rattus norvegicus [Dave 2000]
- 0.55 mM for butyrylthiocholine (enzyme from muscle, pH 7.4, temperature not specified in the publication); Gambusia yucatana [Rodriguez-Fuentes 2016]
- 0.56 mM for acetylthiocholine (usual variant); Homo sapiens [Reiner 1995]
- 0.57 mM for propionylthiocholine (atypical variant); Homo sapiens [Reiner 1995]
- 0.58 mM for propionylthiocholine (pH 7.5, 25°C); Oncorhynchus gorbuscha [Kovalev 2004]
- 0.6254 mM for propionylthiocholine (pH 8.0, 25°C); Diopatra neapolitana [Mennillo 2017]
- 0.7 mM for Butyrylcholine (pH 7.5, 25°C); Pseudomonas aeruginosa [Nagasawa 1976]
- 0.7 mM for propionylthiocholine (fluoride resistant variant); Homo sapiens [Reiner 1995]
- 0.71 mM for acetylthiocholine (fluoride resistant variant); Homo sapiens [Reiner 1995]
- 0.76 mM for crotonylcholine; Equus caballus [Brown 1981]
- 0.76 mM for propionylthiocholine (usual variant); Homo sapiens [Reiner 1995]
- 0.86 mM for butyrylthiocholine iodide (pH 8, 37°C, liver, membrane-bound form, component II); Rattus norvegicus [Dave 2000]
- 0.92 mM for butyrylthiocholine iodide (pH 8, 37°C, heart, membrane-bound form, component II); Rattus norvegicus [Dave 2000]
- 0.96 mM for acetylthiocholine (atypical variant); Homo sapiens [Reiner 1995]
- 1 mM for butyrylthiocholine iodide (pH 7.6, 25°C); Gallotia galloti [Sanchez-Hernandez 2002]
- 1.2 mM for acetylthiocholine (pH 7.5, 25°C); Oncorhynchus kisutch [Kovalev 2004]
- 1.22 mM for beta-hydroxybutyrylcholine; Equus caballus [Brown 1981]
- 1.24 mM for butyrylthiocholine (enzyme from head, pH 7.4, temperature not specified in the publication); Gambusia yucatana [Rodriguez-Fuentes 2016]
- 1.3 mM for ethylbutyrate (mBuChE I); Oryctolagus cuniculus [Rush 1980]
- 1.31 mM for acetylthiocholine (pH 7.8); Valvata piscinalis [Gagnaire 2008]
- 1.4 mM for 2-Nitrophenyl butyrate (W82A mutant, pH 7, 25°C); Homo sapiens [Masson 2001]
- 1.4 mM for butyrylthiocholine (pH 7.5, 25°C); Oncorhynchus kisutch [Kovalev 2004]
- 1.46 mM for butyrylthiocholine iodide (pH 8, 37°C, liver, soluble form, component II); Rattus norvegicus [Dave 2000]
- 1.476 mM for acetylthiocholine iodide (pH 8, 37°C, erythrocyte, membrane-bound form, component III); Homo sapiens [Dave 2000]
- 1.49 mM for butyrylthiocholine iodide (pH 8, 37°C, heart, soluble form, component II); Rattus norvegicus [Dave 2000]
- 1.5 mM for ethylbutyrate (mBuChE II); Oryctolagus cuniculus [Rush 1980]
- 1.5 mM for propionylthiocholine (pH 7.5, 25°C); Salmo salar [Kovalev 2004]
- 1.52 mM for Butyrylcholine; Equus caballus [Brown 1981]
- 1.7 mM for butyrylthiocholine (mBuChE I); Oryctolagus cuniculus [Rush 1980]
- 1.87 mM for butyrylthiocholine (soluble enzyme); Equus caballus [Kovacs 1982]
- 1.9 mM for 2-Nitrophenyl butyrate (W430A mutant, pH 7, 25°C); Homo sapiens [Masson 2001]
- 107 mM for (+)-cocaine (pH 7.4, 25°C); Homo sapiens [Sun 2001]
- 11 mM for succinylthiocholine (W430A mutant, pH 7, 25°C); Homo sapiens [Masson 2001]
- 2.38 mM for butyrylthiocholine iodide (pH 8, 37°C, erythrocyte, membrane-bound form, component III); Rattus norvegicus [Dave 2000]
- 2.38 mM for butyrylthiocholine iodide (with methanolic extract of Hypnea valentine (1.3-6.5 mg/ml), Vmax: 190.9 nmole/min/mg protein); Oreochromis niloticus [Suganthy 2010]
- 2.63 mM for butyrylthiocholine iodide (with methanolic extract of Ulva reticulate (2-10 mg/ml), Vmax: 182.6 nmole/min/mg protein); Oreochromis niloticus [Suganthy 2010]
- 2.77 mM for butyrylthiocholine iodide (with methanolic extract of Dictyota dichotoma (1.3 - 6.5 mg/ml), Vmax: 232.8 nmole/min/mg protein); Oreochromis niloticus [Suganthy 2010]
- 2.83 mM for butyrylthiocholine iodide (with inhibitor donepezil (0.4-4.15 mg/ml), Vmax: 183.6 nmole/min/mg protein); Oreochromis niloticus [Suganthy 2010]
- 2.87 mM for butyrylthiocholine iodide (with methanolic extract of Enteromorpha intestinalis (1.4 - 7 mg/ml), Vmax: 192.8 nmole/min/mg protein); Oreochromis niloticus [Suganthy 2010]
- 3.19 mM for propionylthiocholine (pH 7.8); Valvata piscinalis [Gagnaire 2008]
- 3.4 mM for acetylthiocholine (mBuChE II); Oryctolagus cuniculus [Rush 1980]
- 3.9 mM for butyrylthiocholine iodide (Vmax: 245.6 nmole/min/mg protein); Oreochromis niloticus [Suganthy 2010]
- 4.8 mM for acetylthiocholine (mBuChE I); Oryctolagus cuniculus [Rush 1980]
- 5.4 mM for propionylthiocholine (mBuChE II); Oryctolagus cuniculus [Rush 1980]
- 6 mM for butyrylthiocholine (W430A mutant, pH 7, 25°C); Homo sapiens [Masson 2001]
- 7.1 mM for Butyrylcholine (BuChE i); Oryctolagus cuniculus [Rush 1980]
- 8.6 mM for 6-monoacetylmorphine (recombinant enzyme, pH 7.4, 37°C); Homo sapiens [Kim 2018]

kcat:
- Km-values and kcat-values for benzoylcholine and its N-alkyl derivatives decrease as the length of the alkyl chain increases; Rattus norvegicus [Hrabovska 2006]
- 0.0000417 s-1 for N-methyl-(7-dimethylcarbamoxy)quinolinium iodide (usual and atypical enzyme); Homo sapiens [Lockridge 1978]
- 0.0042 s-1 for 6-monoacetylmorphine (recombinant enzyme, pH 7.4, 37°C); Homo sapiens [Kim 2018]
- 0.005 s-1 for acetylthiocholine (pH 7.4, 37°C); Rattus norvegicus [Yildiz 2004]
- 0.0085 s-1 for (+)-cocaine (pH 7.4, 25°C); Homo sapiens [Sun 2001]
- 0.009 s-1 for (-)-cocaine (pH 7.4, 37°C); Homo sapiens [Sun 2001]
- 0.016 s-1 for butyrylthiocholine (pH 5, wild-type enzyme, absence of excess substrate); Homo sapiens [Masson 2003]
- 0.05 s-1 for butyrylthiocholine (pH 5, A328I mutant, presence of excess substrate); Homo sapiens [Masson 2003]
- 0.068 s-1 for (-)-cocaine (pH 7.4, wild-type enzyme); Homo sapiens [Sun 2002]
- 0.068 s-1 for (-)-cocaine (recombinant enzyme, pH 7.4, 37°C); Homo sapiens [Kim 2018]
- 0.4 s-1 for butyrylthiocholine (pH 5, A328W and E197Q mutant, absence of excess substrate); Homo sapiens [Masson 2003]
- 0.82 s-1 for benzoylthiocholine (wild-type, pH 7.4, 25°C); Homo sapiens [Masson 2004b]
- 0.83 s-1 for (-)-cocaine (pH 7.4, A328W mutant); Homo sapiens [Sun 2002]
- 1.3 s-1 for benzoylthiocholine (mutant D70G, pH 7.4, 25°C); Homo sapiens [Masson 2004b]
- 1.75 s-1 for BChE-FP (pH 7.0, 30°C); Homo sapiens [Yang 2017]
- 1.83 s-1 for (-)-cocaine (pH 7.4, Y332A mutant); Homo sapiens [Sun 2002]
- 1020 s-1 for acetylthiocholine (25°C, pH 8.1); Equus caballus [Main 1972]
- 1048 s-1 for butyrylthiocholine (pH 5, V288W mutant, presence of excess substrate); Homo sapiens [Masson 2003]
- 105 s-1 for butyrylthiocholine (pH 5, V288W mutant, absence of excess substrate); Homo sapiens [Masson 2003]
- 1050 s-1 for butyrylthiocholine (pH 5, V288W mutant, presence of excess substrate); Homo sapiens [Masson 2003]
- 110 s-1 for butyrylthiocholine (pH 5, A328F mutant, absence of excess substrate); Homo sapiens [Masson 2003]
- 125 s-1 for Acetylcholine (mutant enzyme A199S/S287G/A328W/Y332G, pH not specified in the publication, at 25°C); Homo sapiens [Xue 2011]
- 13.3 s-1 for benzoylthiocholine (pH 7.4, 25°C, wild-type enzyme); Homo sapiens [Masson 2004a]
- 14.7 s-1 for Benzoylcholine (wild-type, pH 7.4, 25°C); Homo sapiens [Masson 2004b]
- 1433 s-1 for Acetylcholine (wild type enzyme, pH not specified in the publication, at 25°C); Homo sapiens [Xue 2011]
- 15 s-1 for Benzoylcholine (mutant D70G, pH 7.4, 25°C); Homo sapiens [Masson 2004b]
- 150 s-1 for butyrylthiocholine (E197Q mutant, pH 7, 25°C); Homo sapiens [Masson 2001]
- 16.8 s-1 for Benzoylcholine (pH 7.4, 37°C); Rattus norvegicus [Yildiz 2004]
- 160.2 s-1 for acetylthiocholine (mutant enzyme A199S/S287G/A328W/Y332G, at 25°C, in 0.1 M potassium phosphate, pH 7.5); Homo sapiens [Yang 2010]
- 2 s-1 for butyrylthiocholine (W82A mutant, pH 7, 25°C); Homo sapiens [Masson 2001]
- 2 s-1 for butyrylthiocholine (pH 5, L286W mutant, absence of excess substrate); Homo sapiens [Masson 2003]
- 2.6 s-1 for (-)-cocaine (pH 7.4, A328W/Y332A mutant); Homo sapiens [Sun 2002]
- 2.94 s-1 for (-)-cocaine (pH 7.4, Y332A mutant); Homo sapiens [Sun 2002]
- 20.5 s-1 for butyrylthiocholine (pH 5, A328I mutant, absence of excess substrate); Homo sapiens [Masson 2003]
- 200 s-1 for N-methylindoxyl acetate (pH 7, 25°C, Y332A mutant); Homo sapiens [Masson 2002]
- 2066.7 s-1 for butyrylthiocholine (pH 7.4, 25°C, recombinant enzyme); Oryza sativa [Corbin 2018]
- 21.6 s-1 for benzoylthiocholine (pH 7.4, 25°C, D70G mutant); Homo sapiens [Masson 2004a]
- 22.3 s-1 for butyrylthiocholine (pH 5, A328G mutant, absence of excess substrate); Homo sapiens [Masson 2003]
- 223 s-1 for Benzoylcholine (E497V/A539T mutant, pH 7, 25°C); Homo sapiens [Altamirano 2000]
- 227 s-1 for (R)-3-benzoyloxy-1-methylquinuclidinium iodide (24°C); Equus caballus [Primozic 2003]
- 23.5 s-1 for acetylthiocholine (pH 7.4, 37°C); Rattus norvegicus [Yildiz 2004]
- 230 s-1 for Acetylcholine (mutant enzyme A199S/F227A/S287G/A328W/Y332G/E441D, pH not specified in the publication, at 25°C); Homo sapiens [Xue 2011]
- 242 s-1 for Benzoylcholine (wild-type, pH 7, 25°C); Homo sapiens [Altamirano 2000]
- 243 s-1 for Acetylcholine (mutant enzyme A199S/F227A/S287G/A328W/E441D, pH not specified in the publication, at 25°C); Homo sapiens [Xue 2011]
- 245 s-1 for Benzoylcholine (pH 7.4, 25°C, wild-type enzyme); Homo sapiens [Masson 2004a]
- 250 s-1 for 2-Nitrophenyl butyrate (K339M mutant, pH 7, 25°C); Homo sapiens [Masson 2001]
- 250 s-1 for Benzoylcholine (pH 7.4, 25°C, D70G mutant); Homo sapiens [Masson 2004a]
- 250 s-1 for Benzoylcholine (usual and atypical enzyme); Homo sapiens [Lockridge 1978]
- 250 s-1 for butyrylthiocholine (K339M mutant, pH 7, 25°C); Homo sapiens [Masson 2001]
- 250 s-1 for N-methylindoxyl acetate (pH 7, 25°C, D70G/Y332A mutant); Homo sapiens [Masson 2002]
- 265 s-1 for Benzoylcholine (A539T mutant, pH 7, 25°C); Homo sapiens [Altamirano 2000]
- 2850 s-1 for Butyrylcholine (25°C, pH 7.6); Equus caballus [Main 1972]
- 290 s-1 for butyrylthiocholine (pH 5, L286W mutant, presence of excess substrate); Homo sapiens [Masson 2003]
- 3 s-1 for succinylthiocholine (K339M and W430A mutant, pH 7, 25°C); Homo sapiens [Masson 2001]
- 3.2 s-1 for (S)-3-benzoyloxy-1-methylquinuclidinium iodide (24°C); Equus caballus [Primozic 2003]
- 30.67 s-1 for heroin (recombinant enzyme, pH 7.4, 37°C); Homo sapiens [Kim 2018]
- 300 s-1 for N-methylindoxyl acetate (pH 7, 25°C, D70G mutant); Homo sapiens [Masson 2002]
- 300 s-1 for N-methylindoxyl acetate (pH 7, 25°C, wild-type); Homo sapiens [Masson 2002]
- 303 s-1 for Benzoylcholine (E497V mutant, pH 7, 25°C); Homo sapiens [Altamirano 2000]
- 333 s-1 for 2-Nitrophenyl butyrate (W430A mutant, pH 7, 25°C); Homo sapiens [Masson 2001]
- 333 s-1 for butyrylthiocholine (G328G mutant, pH 7, 25°C); Homo sapiens [Masson 2001]
- 334.9 s-1 for acetylthiocholine (pH 7.0, 30°C); Homo sapiens [Yang 2017]
- 3350 s-1 for propionylthiocholine (pH 7.0, 25°C); Rattus norvegicus [Boeck 2002]
- 336.7 s-1 for acetylthiocholine (wild type enzyme, at 25°C, in 0.1 M potassium phosphate, pH 7.5); Homo sapiens [Yang 2010]
- 338 s-1 for butyrylthiocholine (pH 7.0, 25°C, mutant V294M); Homo sapiens [Mikami 2008]
- 38.3 s-1 for acetylthiocholine (recombinant enzyme, pH 8.0, 22°C); Homo sapiens [Saxena 2018]
- 386.8 s-1 for cocaine (A328W/Y332A mutant BChE); Homo sapiens [Geyer 2008]
- 4.78 s-1 for butyrylthiocholine (recombinant enzyme, pH 8.0, 22°C); Sus scrofa [Saxena 2018]
- 41.4 s-1 for butyrylthiocholine (pH 5, Y332A mutant, presence of excess substrate); Homo sapiens [Masson 2003]
- 416 s-1 for 2-Nitrophenyl butyrate (W82A mutant, pH 7, 25°C); Homo sapiens [Masson 2001]
- 418.3 s-1 for cocaine (wild-type BChE); Homo sapiens [Geyer 2008]
- 433.1 s-1 for acetylthiocholine (at pH 7.0, temperature not specified in the publication); Equus caballus [Stojan 2013]
- 450 s-1 for butyrylthiocholine (wild-type, pH 7, 25°C); Homo sapiens [Masson 2001]
- 46.67 s-1 for butyrylthiocholine (mutant enzyme A199S/S287G/A328W/Y332G, at 25°C, in 0.1 M potassium phosphate, pH 7.5); Homo sapiens [Yang 2010]
- 46.7 s-1 for butyrylthiocholine (pH 5, wild-type enzyme, absence of excess substrate); Homo sapiens [Masson 2003]
- 48.3 s-1 for butyrylthiocholine (pH 5, Y332A mutant, absence of excess substrate); Homo sapiens [Masson 2003]
- 49.2 s-1 for propionylthiocholine (pH 7.4, 37°C); Rattus norvegicus [Yildiz 2004]
- 490 s-1 for butyrylthiocholine (pH 7.0, 25°C, mutant R470W); Homo sapiens [Mikami 2008]
- 491.7 s-1 for butyrylthiocholine (wild type enzyme, at 25°C, in 0.1 M potassium phosphate, pH 7.5); Homo sapiens [Yang 2010]
- 5.6 s-1 for acetylthiocholine (recombinant enzyme, pH 8.0, 22°C); Sus scrofa [Saxena 2018]
- 50 s-1 for butyrylthiocholine (recombinant enzyme, pH 8.0, 22°C); Homo sapiens [Saxena 2018]
- 500 s-1 for butyrylthiocholine (pH 7.0, 25°C, wild-type enzyme); Homo sapiens [Mikami 2008]
- 508 s-1 for butyrylthiocholine (E497V/A539T mutant, pH 7, 25°C); Homo sapiens [Altamirano 2000]
- 53.3 s-1 for butyrylthiocholine (pH 5, A328W and E197Q mutant, absence of excess substrate); Homo sapiens [Masson 2003]
- 53.3 s-1 for propionylthiocholine (recombinant enzyme, pH 8.0, 22°C); Homo sapiens [Saxena 2018]
- 533 s-1 for butyrylthiocholine (A328F mutant, pH 7, 25°C); Homo sapiens [Masson 2001]
- 535 s-1 for butyryl thiocholine iodide (pH 7, mutant with only 5 N-glycosylation sites); Homo sapiens [Nachon 2002]
- 542 s-1 for butyrylthiocholine (A539T mutant and E497V mutant, pH 7, 25°C); Homo sapiens [Altamirano 2000]
- 565 s-1 for butyrylthiocholine (wild-type, pH 7, 25°C); Homo sapiens [Altamirano 2000]
- 585 s-1 for butyrylthiocholine (pH 7.0, 25°C, mutant K12R); Homo sapiens [Mikami 2008]
- 6 s-1 for succinylthiocholine (wild-type, pH 7, 25°C); Homo sapiens [Masson 2001]
- 6.08 s-1 for (-)-cocaine (pH 7.4, A328W mutant); Homo sapiens [Sun 2002]
- 600 s-1 for 2-Nitrophenyl butyrate (wild-type, pH 7, 25°C); Homo sapiens [Masson 2001]
- 617 s-1 for butyrylthiocholine (N83A mutant, pH 7, 25°C); Homo sapiens [Masson 2001]
- 667 s-1 for butyrylthiocholine (A328Y mutant, pH 7, 25°C); Homo sapiens [Masson 2001]
- 67 s-1 for butyrylthiocholine (E197D mutant, pH 7, 25°C); Homo sapiens [Masson 2001]
- 71.7 s-1 for butyrylthiocholine (pH 5, L286W mutant, absence of excess substrate); Homo sapiens [Masson 2003]
- 767 s-1 for butyrylthiocholine (N83Q mutant, pH 7, 25°C); Homo sapiens [Masson 2001]
- 800 s-1 for o-nitrophenylbutyrate (usual and atypical enzyme); Homo sapiens [Lockridge 1978]
- 83 s-1 for butyrylthiocholine (W430A mutant, pH 7, 25°C); Homo sapiens [Masson 2001]
- 920 s-1 for butyrylthiocholine (pH 5, A328F mutant, presence of excess substrate); Homo sapiens [Masson 2003]
- 97 s-1 for (R)-3-benzoyloxy-1-benzylquinuclidinium bromide (24°C); Equus caballus [Primozic 2003]
- 98 s-1 for butyrylthiocholine (pH 7.0, 25°C, mutant G333C); Homo sapiens [Mikami 2008]

kcat/KM:
- 0.0005 mM-1 s-1 for 6-monoacetylmorphine (recombinant enzyme, pH 7.4, 37°C); Homo sapiens [Kim 2018]
- 1087 mM-1 s-1 for BChE-FP (pH 7.0, 30°C); Homo sapiens [Yang 2017]
- 11500 mM-1 s-1 for acetylthiocholine (wild type enzyme, at 25°C, in 0.1 M potassium phosphate, pH 7.5); Homo sapiens [Yang 2010]
- 1235.5 mM-1 s-1 for acetylthiocholine (recombinant enzyme, pH 8.0, 22°C); Homo sapiens [Saxena 2018]
- 15.14 mM-1 s-1 for acetylthiocholine (recombinant enzyme, pH 8.0, 22°C); Sus scrofa [Saxena 2018]
- 15.19 mM-1 s-1 for (-)-cocaine (recombinant enzyme, pH 7.4, 37°C); Homo sapiens [Kim 2018]
- 1668.4 mM-1 s-1 for acetylthiocholine (pH 7.0, 30°C); Homo sapiens [Yang 2017]
- 20.78 mM-1 s-1 for butyrylthiocholine (recombinant enzyme, pH 8.0, 22°C); Sus scrofa [Saxena 2018]
- 23330 mM-1 s-1 for butyrylthiocholine (mutant enzyme A199S/S287G/A328W/Y332G, at 25°C, in 0.1 M potassium phosphate, pH 7.5); Homo sapiens [Yang 2010]
- 255.56 mM-1 s-1 for heroin (recombinant enzyme, pH 7.4, 37°C); Homo sapiens [Kim 2018]
- 3000 mM-1 s-1 for Acetylcholine (mutant enzyme A199S/F227A/S287G/A328W/Y332G/E441D, pH not specified in the publication, at 25°C); Homo sapiens [Xue 2011]
- 3135.3 mM-1 s-1 for propionylthiocholine (recombinant enzyme, pH 8.0, 22°C); Homo sapiens [Saxena 2018]
- 3333.3 mM-1 s-1 for butyrylthiocholine (recombinant enzyme, pH 8.0, 22°C); Homo sapiens [Saxena 2018]
- 3500 mM-1 s-1 for Acetylcholine (mutant enzyme A199S/S287G/A328W/Y332G, pH not specified in the publication, at 25°C); Homo sapiens [Xue 2011]
- 4333 mM-1 s-1 for acetylthiocholine (mutant enzyme A199S/S287G/A328W/Y332G, at 25°C, in 0.1 M potassium phosphate, pH 7.5); Homo sapiens [Yang 2010]
- 56670 mM-1 s-1 for butyrylthiocholine (wild type enzyme, at 25°C, in 0.1 M potassium phosphate, pH 7.5); Homo sapiens [Yang 2010]
- 9000 mM-1 s-1 for Acetylcholine (mutant enzyme A199S/F227A/S287G/A328W/E441D, pH not specified in the publication, at 25°C); Homo sapiens [Xue 2011]
- 9667 mM-1 s-1 for Acetylcholine (wild type enzyme, pH not specified in the publication, at 25°C); Homo sapiens [Xue 2011]

Enzyme: EC 3.1.1.8: cholinesterase.

References:
[Reiner 1995] Reiner, E.; Simeon-Rudolf, V.; Skrinjaric-Spoljar, M. Catalytic properties and distribution profiles of paraoxonase and cholinesterase phenotypes in human sera (1995), Toxicol. Lett., 82/83, 447-452.
[Main 1972] Main, A.R.; Tarkan, E.; Aull, J.L.; Soucie, W.G. Purification of horse serum cholinesterase by preparative polyacrylamide gel electrophoresis (1972), J. Biol. Chem., 247, 566-571.
[Nagasawa 1976] Nagasawa, T.; Sugisaki, H.; Tani, Y.; Ogata, K. Purification and characterization of butyrylcholine-hydrolyzing enzyme from Pseudomonas polycolor (1976), Biochim. Biophys. Acta, 429, 817-827.
[Lockridge 1978] Lockridge, O.; La Du, B.N. Comparison of atypical and usual human serum cholinesterase (1978), J. Biol. Chem., 253, 361-366.
[Rush 1980] Rush, R.S.; Main, A.R.; Miller, S.K.; Kilpatrick, B.F. Resolution and purification of two monomeric butyrylcholinesterases from rabbit liver (1980), J. Biol. Chem., 255, 7155-7160.
[Brown 1981] Brown, S.S.; Kalow, W.; Pilz, W.; Whittaker, M.; Woronick, C.L. The plasma cholinesterase: a new perspective (1981), Adv. Clin. Chem., 22, 1-123.
[Kovacs 1982] Kovacs, K.; Szajani, B.; Boross, L. Preparation and properties of a novel immobilized cholinesterase (1982), J. Appl. Biochem., 4, 11-18.
[DeVos 1992] DeVos, T.; Dick, T.A. Characterization of cholinesterases from the parasitic nematode Trichinella spiralis (1992), Comp. Biochem. Physiol. C, 103, 129-134.
[Boeck 2002] Boeck, A.T.; Schopfer, L.M.; Lockridge, O. DNA sequence of butyrylcholinesterase from the rat: expression of the protein and characterization of the properties of rat butyrylcholinesterase (2002), Biochem. Pharmacol., 63, 2101-2110.
[Masson 2001] Masson, P.; Xie, W.; Froment, M.T.; Lockridge, O. Effects of mutations of active site residues and amino acids interacting with the W loop on substrate activation of butyrylcholinesterase (2001), Biochim. Biophys. Acta, 1544, 166-176.
[Masson 2002] Masson, P.; Froment, M.T.; Fort, S.; Ribes, F.; Bec, N.; Balny, C.; Schopfer, L.M. Butyrylcholinesterase-catalyzed hydrolysis of N-methylindoxyl acetate: analysis of volume changes upon reaction and hysteretic behavior (2002), Biochim. Biophys. Acta, 1597, 229-243.
[Sanchez-Hernandez 2002] Sanchez-Hernandez, J.C.; Sanchez, B.M. Lizard cholinesterases as biomarkers of pesticide exposure: Enzymological characterization (2002), Environ. Toxicol. Chem., 21, 2319-2325.
[Nachon 2002] Nachon, F.; Nicolet, Y.; Viguie, N.; Masson, P.; Fontecilla-Camps, J.C.; Lockridge, O. Engineering of a monomeric and low-glycosylated form of human butyrylcholinesterase: expression, purification, characterization and crystallization (2002), Eur. J. Biochem., 269, 630-637.
[Masson 2003] Masson, P.; Nachon, F.; Bartels, C.F.; Froment, M.T.; Ribes, F.; Matthews, C.; Lockridge, O. High activity of human butyrylcholinesterase at low pH in the presence of excess butyrylthiocholine (2003), Eur. J. Biochem., 270, 315-324.
[Masson 2004a] Masson, P.; Goldstein, B.N.; Debouzy, J.C.; Froment, M.T.; Lockridge, O.; Schopfer, L.M. Damped oscillatory hysteretic behaviour of butyrylcholinesterase with benzoylcholine as substrate (2004), Eur. J. Biochem., 271, 220-234.
[Primozic 2003] Primozic, I.; Hrenar, T.; Tomic, S.; Meic, Z. Stereoselective hydrolysis of quaternary quinuclidinium benzoates catalyzed by butyrylcholinesterase (2003), Eur. J. Org. Chem., 2003, 295-301.
[Sun 2001] Sun, H.; El Yazal, J.; Lockridge, O.; Schopfer, L.M.; Brimijoin, S.; Pang, Y.P. Predicted Michaelis-Menten complexes of cocaine-butyrylcholinesterase. Engineering effective butyrylcholinesterase mutants for cocaine detoxication (2001), J. Biol. Chem., 276, 9330-9336.
[Altamirano 2000] Altamirano, C.V.; Bartels, C.F.; Lockridge, O. The butyrylcholinesterase K-variant shows similar cellular protein turnover and quaternary interaction to the wild-type enzyme (2000), J. Neurochem., 74, 869-877.
[Sun 2002] Sun, H.; Pang, Y.P.; Lockridge, O.; Brimijoin, S. Re-engineering butyrylcholinesterase as a cocaine hydrolase (2002), Mol. Pharmacol., 62, 220-224.
[Yildiz 2004] Yildiz, O.; Bodur, E.; Cokugras, A.N.; Ozer, N. Partial purification and characterization of soluble isoform of butyrylcholinesterase from rat intestine (2004), Protein J., 23, 143-151.
[Dave 2000] Dave, K.R.; Syal, A.R.; Katyare, S.S. Tissue cholinesterases. A comparative study of their kinetic properties (2000), Z. Naturforsch. C, 55, 100-108.
[Masson 2004b] Masson, P.; Bec, N.; Froment, M.T.; Nachon, F.; Balny, C.; Lockridge, O.; Schopfer, L.M. Rate-determining step of butyrylcholinesterase-catalyzed hydrolysis of benzoylcholine and benzoylthiocholine. Volumetric study of wild-type and D70G mutant behavior (2004), Eur. J. Biochem., 271, 1980-1990.
[Hrabovska 2006] Hrabovska, A.; Debouzy, J.C.; Froment, M.T.; Devinsky, F.; Paulikova, I.; Masson, P. Rat butyrylcholinesterase-catalysed hydrolysis of N-alkyl homologues of benzoylcholine (2006), FEBS J., 273, 1185-1197.
[Domenech 1991] Domenech, C.E.; Garrido, M.N.; Lisa, T.A. Pseudomonas aeruginosa cholinesterase and phosphorylcholine phosphatase: two enzymes contributing to corneal infection (1991), FEMS Microbiol. Lett., 66, 131-135.
[Kovalev 2004] Kovalev, N.N.; Rozengart, E.V.; Chepkasova, A.I. Comparative study of substrate-inhibitor specificity of brain cholinesterase activity of pacific salmon fish of the Salmonidae family (2004), J. Evol. Biochem. Physiol., 40, 258-263.
[Gagnaire 2008] Gagnaire, B.; Geffard, O.; Xuereb, B.; Margoum, C.; Garric, J. Cholinesterase activities as potential biomarkers: Characterization in two freshwater snails, Potamopyrgus antipodarum (Mollusca, Hydrobiidae, Smith 1889) and Valvata piscinalis (Mollusca, Valvatidae, Mueller 1774) (2008), Chemosphere, 71, 553-560.
[Caselli 2006b] Caselli, F.; Gastaldi, L.; Gambi, N.; Fabbri, E. In vitro characterization of cholinesterases in the earthworm Eisenia andrei (2006), Comp. Biochem. Physiol. C, 143C, 416-421.
[Geyer 2008] Geyer, B.C.; Woods, R.R.; Mor, T.S. Increased organophosphate scavenging in a butyrylcholinesterase mutant (2008), Chem. Biol. Interact., 175, 376-379.
[Mikami 2008] Mikami, L.R.; Wieseler, S.; Souza, R.L.; Schopfer, L.M.; Nachon, F.; Lockridge, O.; Chautard-Freire-Maia, E.A. Five new naturally occurring mutations of the BCHE gene and frequencies of 12 butyrylcholinesterase alleles in a Brazilian population (2008), Pharmacogenet. Genomics, 18, 213-218.
[Suganthy 2010] Suganthy, N.; Karutha Pandian, S.; Pandima Devi, K. Neuroprotective effect of seaweeds inhabiting South Indian coastal area (Hare Island, Gulf of Mannar Marine Biosphere Reserve): Cholinesterase inhibitory effect of Hypnea valentiae and Ulva reticulata (2010), Neurosci. Lett., 468, 216-219.
[Shenouda 2009] Shenouda, J.; Green, P.; Sultatos, L. An evaluation of the inhibition of human butyrylcholinesterase and acetylcholinesterase by the organophosphate chlorpyrifos oxon (2009), Toxicol. Appl. Pharmacol., 241, 135-142.
[Chuiko 2011] Chuiko, G.; Lapkina, L.; Podgornaya, V. Substrate-inhibitory analysis of the cholinesterase in the freshwater oligochaete Lumbriculus variegatus (O.F. Mueller, 1773; Lumbriculidae, Oligochaeta) (2011), Biochem. Syst. Ecol., 39, 169-174.
[Yang 2010] Yang, W.; Xue, L.; Fang, L.; Chen, X.; Zhan, C. Characterization of a high-activity mutant of human butyrylcholinesterase against (-)-cocaine (2010), Chem. Biol. Interact., 187, 148-152.
[Xue 2011] Xue, L.; Ko, M.; Tong, M.; Yang, W.; Hou, S.; Fang, L.; Liu, J.; Zheng, F.; Woods, J.; Tai, H.; Zhan, C. Design, preparation, and characterization of high-activity mutants of human butyrylcholinesterase specific for detoxification of cocaine (2011), Mol. Pharmacol., 79, 290-297.
[Stojan 2013] Stojan, J. The significance of low substrate concentration measurements for mechanistic interpretation in cholinesterases (2013), Chem. Biol. Interact., 203, 44-50.
[Saxena 2018] Saxena, A.; Belinskaya, T.; Schopfer, L.M.; Lockridge, O. Characterization of butyrylcholinesterase from porcine milk (2018), Arch. Biochem. Biophys., 652, 38-49 .
[Corbin 2018] Corbin, J.M.; Kailemia, M.J.; Cadieux, C.L.; Alkanaimsh, S.; Karuppanan, K.; Rodriguez, R.L.; Lebrilla, C.B.; Cerasoli, D.M.; McDonald, K.A.; Nandi, S. Purification, characterization, and N-glycosylation of recombinant butyrylcholinesterase from transgenic rice cell suspension cultures (2018), Biotechnol. Bioeng., 115, 1301-1310 .
[Rodriguez-Fuentes 2016] Rodriguez-Fuentes, G.; Marin-Lopez, V.; Hernandez-Marquez, E. Cholinesterases in Gambusia yucatana biochemical characterization and its relationship with sex and total length (2016), Bull. Environ. Contam. Toxicol., 97, 776-780 .
[Kim 2018] Kim, K.; Yao, J.; Jin, Z.; Zheng, F.; Zhan, C.G. Kinetic characterization of cholinesterases and a therapeutically valuable cocaine hydrolase for their catalytic activities against heroin and its metabolite 6-monoacetylmorphine (2018), Chem. Biol. Interact., 293, 107-114 .
[Yang 2017] Yang, S.H.; Sun, Q.; Xiong, H.; Liu, S.Y.; Moosavi, B.; Yang, W.C.; Yang, G.F. Discovery of a butyrylcholinesterase-specific probe via a structure-based design strategy (2017), Chem. Commun. (Camb.), 53, 3952-3955 .
[Mennillo 2017] Mennillo, E.; Casu, V.; Tardelli, F.; De Marchi, L.; Freitas, R.; Pretti, C. Suitability of cholinesterase of polychaete Diopatra neapolitana as biomarker of exposure to pesticides In vitro characterization (2017), Comp. Biochem. Physiol. C, 191, 152-159 .
[Albendin 2017] Albendin, G.; Arellano, J.M.; Manuel-Vez, M.P.; Sarasquete, C.; Arufe, M.I. Characterization and in vitro sensitivity of cholinesterases of gilthead seabream (Sparus aurata) to organophosphate pesticides (2017), Fish Physiol. Biochem., 43, 455-464 .
[Terali 2018] Terali, K.; Dalmizrak, O.; Hoti, Q.; Ozer, N. Evaluation of the inhibitory effect of abamectin on mammalian butyrylcholinesterase enzyme kinetic and molecular docking studies (2018), J. Environ. Sci. Health B, 8, 1-6 .